Reaction: 1-22:6(4Z,7Z,10Z,13Z,16Z,19Z)-2-lysophosphatidylcholine (MNXM1091655) + (6Z,9Z,12Z)-octadecatrienoate (MNXM3995) = Phosphatidylcholine(22:6(4Z,7Z,10Z,13Z,16Z,19Z)/18:3(6Z,9Z,12Z)) (MNXM1093816) + H2O (WATER)
Not balanced or not checked.

The same reaction in each source database:
- BiGG: H+ + Gamma-linolenic acid + 1-22:6(4Z,7Z,10Z,13Z,16Z,19Z)-2-lysophosphatidylcholine = H2O H2O + Phosphatidylcholine(22:6(4Z,7Z,10Z,13Z,16Z,19Z)/18:3(6Z,9Z,12Z))

Names: Phospholipase A2 (22:6(4Z,7Z,10Z,13Z,16Z,19Z)/18:3(6Z,9Z,12Z)) (phosphatidylcholine)

Source identifiers: BiGG PLA2PC_DHA_GLNA_c
MetaNetX MNXR160852
